# Ubiquitin Ligase (UL) Superfamily (Transporter Classification Database)

These proteins are listed either under TC subclass 8.A or within ERAD families as a component of families 3.A.16 or 3.A.20. Other TC families may be homologous but more distant.
8.A.112 - The Respiratory Supercomplex Factor (Rcf) Family
8.A.183 - The RelA-associated Inhibitor (RAI) Family